MNXR160933: Phospholipase A2 (18:0/20:4(5Z,8Z,11Z,14Z)) (phosphatidylcholine)

Reaction: 1-18:0-2-lysophosphatidylcholine (MNXM1091651) + (5Z,8Z,11Z,14Z)-eicosatetraenoate (MNXM1107770) = Phosphatidylcholine(18:0/20:4(5Z,8Z,11Z,14Z)) (MNXM1093758) + H2O (WATER)
Not balanced or not checked.

The same reaction in each source database:
- BiGG PLA2PC_STC_ARA_c (Phospholipase A2 (18:0/20:4(5Z,8Z,11Z,14Z)) (phosphatidylcholine)): H+ + Arachidonic acid + 1-18:0-2-lysophosphatidylcholine = H2O H2O + Phosphatidylcholine(18:0/20:4(5Z,8Z,11Z,14Z))
